# GSK8814
Type: synthetic organic

Targets:
ATPase family AAA domain containing 2 [ATAD2] (inhibitor, inhibition, selective; pKd 8.1; human; PMID 27530368)
ATPase family AAA domain containing 2 [ATAD2] (inhibitor, inhibition, selective; pIC50 7.3; human; PMID 27530368)
ATPase family AAA domain containing 2 [ATAD2] (inhibitor, inhibition, selective; pKi 8.9; human; PMID 27530368)
ATPase family AAA domain containing 2B [ATAD2B] (inhibitor, inhibition; pIC50 7.7; human; PMID 27530368)